Probable 9-O-acetyl-N-acetylneuraminic acid deacetylase (gene NANS, UniProt P39370, HMDBP14360); also called Neu5,9Ac2 deacetylase, Probable 9-O-acetyl-N-acetylneuraminate esterase, Probable sialyl esterase NanS

Organism: Escherichia coli K-12
EC: 3.1.1.-
Specific function: Probably catalyzes the hydrolysis of the 9-O-acetyl group of 9-O-acetyl-N-acetylneuraminate (Neu5,9Ac2). Is required for growth of E.coli on Neu5,9Ac2, an alternative sialic acid commonly found in mammalian host mucosal sites, in particular in the human intestine.
Domains: DUF303 (PF03629)

Gene Ontology
Biological process: carboxylic acid metabolic process; carbohydrate metabolic process; N-acetylneuraminate metabolic process
Cellular component: periplasmic space
Molecular function: sialate O-acetylesterase activity

References
PMID 9278503, PMID 16738553, PMID 7610040, PMID 15743943, PMID 19749043, PMID 23935044